Organism: Albidiferax ferrireducens (strain ATCC BAA-621 / DSM 15236 / T118) (Rhodoferax ferrireducens)

Member: Glycogen synthase, gene glgA (Rfer_0512), UniProt Q221N9, EC 2.4.1.21
  [(1->4)-alpha-D-glucosyl](n) + ADP-alpha-D-glucose = [(1->4)-alpha-D-glucosyl](n+1) + ADP + H(+) [RHEA:18189]
  Evidence for the pathway: by sequence model
Member: 1,4-alpha-glucan branching enzyme GlgB, gene glgB (Rfer_2162), UniProt Q21WG7, EC 2.4.1.18
  Transfers a segment of a (1->4)-alpha-D-glucan chain to a primary hydroxy group in a similar glucan chain.
  Function: Catalyzes the formation of the alpha-1,6-glucosidic linkages in glycogen by scission of a 1,4-alpha-linked oligosaccharide from growing alpha-1,4-glucan chains and the subsequent attachment of the oligosaccharide to the alpha-1,6 position.
  Evidence for the pathway: by sequence model
Member: Glucose-1-phosphate adenylyltransferase, gene glgC (Rfer_0513), UniProt Q221N8, EC 2.7.7.27
  alpha-D-glucose 1-phosphate + ATP + H(+) = ADP-alpha-D-glucose + diphosphate [RHEA:12120]
  Function: Involved in the biosynthesis of ADP-glucose, a building block required for the elongation reactions to produce glycogen. Catalyzes the reaction between ATP and alpha-D-glucose 1-phosphate (G1P) to produce pyrophosphate and ADP-Glc.
  Evidence for the pathway: by sequence model

Pathway: glycogen biosynthesis (glycan biosynthesis) in Albidiferax ferrireducens (strain ATCC BAA-621 / DSM 15236 / T118) (Rhodoferax ferrireducens).
